Reaction: (Z)-1-(L-cystein-S-yl)-N-hydroxy-omega-(methylsulfanyl)nonan-1-imine (MNXM12914) + NADP(+) (MNXM5) + 2 H2O (WATER) = H(+) (MNXM1) + (E)-9-(methylsulfanyl)nonanal oxime (MNXM3523) + O2 (MNXM735438) + L-cysteine (MNXM738068) + NADPH (MNXM738702)
Mass and charge balanced.
Compounds:
- (Z)-1-(L-cystein-S-yl)-N-hydroxy-omega-(methylsulfanyl)nonan-1-imine (MNXM12914; metacycM:CPDQT-410), C13H26N2O3S2, charge 0, SMILES CSCCCCCCCC/C(=N/O)SCC([NH3+])C(=O)[O-]
- NADP(+) (MNXM5; chebi:58349), C21H25N7O17P3, charge -3, SMILES NC(=O)C1=CC=C[N+]([C@@H]2O[C@H](COP(=O)([O-])OP(=O)([O-])OC[C@H]3O[C@@H](N4C=NC5=C4N=CN=C5N)[C@H](OP(=O)([O-])[O-])[C@@H]3O)[C@@H](O)[C@H]2O)=C1
- H2O (WATER; mnx:WATER), H2O, charge 0, SMILES [H]O[H]
- H(+) (MNXM1; mnx:PROTON), H, charge 1, SMILES [H+]
- (E)-9-(methylsulfanyl)nonanal oxime (MNXM3523; chebi:134685), C10H21NOS, charge 0, SMILES CSCCCCCCCC/C=N/O
- O2 (MNXM735438; chebi:15379), O2, charge 0, SMILES O=O
- L-cysteine (MNXM738068; chebi:35235), C3H7NO2S, charge 0, SMILES [NH3+][C@@H](CS)C(=O)[O-]
- NADPH (MNXM738702; chebi:57783), C21H26N7O17P3, charge -4, SMILES NC(=O)C1=CN([C@@H]2O[C@H](COP(=O)([O-])OP(=O)([O-])OC[C@H]3O[C@@H](N4C=NC5=C4N=CN=C5N)[C@H](OP(=O)([O-])[O-])[C@@H]3O)[C@@H](O)[C@H]2O)C=CC1

The same reaction in each source database:
- MetaCyc: H+ + (E)-9-(methylsulfanyl)nonanal oxime + NADPH + dioxygen + L-cysteine => (Z)-1-(L-cystein-S-yl)-N-hydroxy-omega-(methylsulfanyl)nonan-1-imine + NADP+ + 2 H2O
- ModelSEED: NADPH + O2 + H+ + L-Cysteine + 9-Methylthiononanaldoxime = 2 H2O + NADP + S-9-methylthiononylhydroximoyl-L-cysteine

Names: RXNQT-4318.c

Source identifiers: MetaCyc RXNQT-4318, ModelSEED rxn27040
MetaNetX MNXR123829
